42 reactions in ModelSEED biochemistry, ordered through shared intermediates.

1. rxn22846 | RXN-8320.c | 1,2-(9Z-octadecenoyl)-sn-glycero-3-phosphocholine <=> 2 H+ + 1-18:2-2-18:1-phosphatidylcholine | EC 1.14.99.-; dG'0 2.0 +/- 0.5 kcal/mol (eQuilibrator)
2. rxn22848 | RXN-8328.c | 1-18:2-2-18:1-phosphatidylcholine <=> 2 H+ + 1,2-(9Z,12Z-octadecadienoyl)-sn-glycero-3-phosphocholine | EC 1.14.99.-; dG'0 2.0 +/- 0.5 kcal/mol (eQuilibrator)
3. rxn22849 | RXN-8323.c | 1,2-(9Z,12Z-octadecadienoyl)-sn-glycero-3-phosphocholine <=> 2 H+ + 1-18:3-2-18:2-phosphatidylcholine | EC 1.14.99.-; dG'0 2.0 +/- 0.5 kcal/mol (eQuilibrator)
4. rxn22844 | RXN-8331.c | 1-18:3-2-18:2-phosphatidylcholine <=> 2 H+ + 1,2-(9Z,12Z,15Z-octadecatrienoyl)-sn-glycero-3-phosphocholine | EC 1.14.99.-; dG'0 2.0 +/- 0.5 kcal/mol (eQuilibrator)
5. rxn22845 | RXN-8325.c | 1-(9Z,12Z-octadecadienoyl)-2-(9Z,12Z,15Z-octadecatrienoyl)-sn-glycero-3-phosphocholine <=> 2 H+ + 1,2-(9Z,12Z,15Z-octadecatrienoyl)-sn-glycero-3-phosphocholine | EC 1.14.99.-; dG'0 2.0 +/- 0.5 kcal/mol (eQuilibrator)
6. rxn22847 | RXN-8327.c | 1,2-(9Z-octadecenoyl)-sn-glycero-3-phosphocholine <=> 2 H+ + 1-(9Z-octadecenoyl)-2-(9Z,12Z-octadecadienoyl)-sn-glycero-3-phosphocholine | EC 1.14.99.-; dG'0 2.0 +/- 0.5 kcal/mol (eQuilibrator)
7. rxn22850 | RXN-8322.c | 1-(9Z-octadecenoyl)-2-(9Z,12Z-octadecadienoyl)-sn-glycero-3-phosphocholine <=> 2 H+ + 1,2-(9Z,12Z-octadecadienoyl)-sn-glycero-3-phosphocholine | EC 1.14.99.-; dG'0 2.0 +/- 0.5 kcal/mol (eQuilibrator)
8. rxn22851 | RXN-8329.c | 1,2-(9Z,12Z-octadecadienoyl)-sn-glycero-3-phosphocholine <=> 2 H+ + 1-(9Z,12Z-octadecadienoyl)-2-(9Z,12Z,15Z-octadecatrienoyl)-sn-glycero-3-phosphocholine | EC 1.14.99.-; dG'0 2.0 +/- 0.5 kcal/mol (eQuilibrator)
9. rxn41503 | unnamed reaction | O2 + 2 H+ + 1-(9Z,12Z-octadecadienoyl)-2-(9Z,12Z,15Z-octadecatrienoyl)-sn-glycero-3-phosphocholine + 2 FERROCYTOCHROME-B5 <=> 2 H2O + 1,2-(9Z,12Z,15Z-octadecatrienoyl)-sn-glycero-3-phosphocholine + 2 FERRICYTOCHROME-B5
10. rxn22856 | RXN-8360.c | 1-Hexadecanoyl-2-(9Z-octadecenoyl)-sn-glycero-3-phosphocholine <=> 2 H+ + 1-16:0-2-18:2-phosphatidylcholine | EC 1.14.99.-; dG'0 2.0 +/- 0.5 kcal/mol (eQuilibrator)
11. rxn22857 | RXN-8361.c | 1-16:0-2-18:2-phosphatidylcholine <=> 2 H+ + 1-16:0-2-18:3-phosphatidylcholine | dG'0 2.0 +/- 0.5 kcal/mol (eQuilibrator)
12. rxn23722 | RXN-1725.c | 1-18:1-2-16:0-phosphatidylglycerol <=> 2 H+ + 1-(9Z-octadecenoyl)-2-(3E-hexadecenoyl)-sn-glycero-3-phospho-(1'-sn-glycerol) | EC 1.14.99.-; dG'0 2.0 +/- 0.5 kcal/mol (eQuilibrator)
13. rxn23724 | RXN-1726.c | 1-(9Z-octadecenoyl)-2-(3E-hexadecenoyl)-sn-glycero-3-phospho-(1'-sn-glycerol) <=> 2 H+ + 1-(9Z,12Z-octadecadienoyl)-2-(3E-hexadecenoyl)-sn-glycero-3-phospho-(1'-sn-glycerol) | EC 1.14.99.-; dG'0 2.0 +/- 0.5 kcal/mol (eQuilibrator)
14. rxn23726 | RXN-1727.c | 1-(9Z,12Z-octadecadienoyl)-2-(3E-hexadecenoyl)-sn-glycero-3-phospho-(1'-sn-glycerol) <=> 2 H+ + 1-(9Z,12Z,15Z-octadecatrienoyl)-2-(3E-hexadecenoyl)-sn-glycero-3-phospho-(1'-sn-glycerol) | EC 1.14.99.-; dG'0 2.0 +/- 0.5 kcal/mol (eQuilibrator)
15. rxn24807 | RXN-8319.c | 1-(9Z,12Z,15Z-octadecatrienoyl)-2-hexadecanoyl-sn-glycero-3-phospho-(1'-sn-glycerol) <=> 2 H+ + 1-(9Z,12Z,15Z-octadecatrienoyl)-2-(3E-hexadecenoyl)-sn-glycero-3-phospho-(1'-sn-glycerol) | EC 1.14.99.-; dG'0 2.0 +/- 0.5 kcal/mol (eQuilibrator)
16. rxn24801 | RXN-8316.c | 1-18:1-2-16:0-phosphatidylglycerol <=> 2 H+ + 1-(9Z,12Z-octadecadienoyl)-2-hexadecanoyl-sn-glycero-3-phospho-(1'-sn-glycerol) | EC 1.14.99.-; dG'0 2.0 +/- 0.5 kcal/mol (eQuilibrator)
17. rxn24803 | RXN-8317.c | 1-(9Z,12Z-octadecadienoyl)-2-hexadecanoyl-sn-glycero-3-phospho-(1'-sn-glycerol) <=> 2 H+ + 1-(9Z,12Z,15Z-octadecatrienoyl)-2-hexadecanoyl-sn-glycero-3-phospho-(1'-sn-glycerol) | EC 1.14.99.-; dG'0 2.0 +/- 0.5 kcal/mol (eQuilibrator)
18. rxn44173 | unnamed reaction | O2 + 2 H+ + 1-(9Z,12Z,15Z-octadecatrienoyl)-2-hexadecanoyl-sn-glycero-3-phospho-(1'-sn-glycerol) + 2 Reduced-ferredoxins <=> 2 H2O + 1-(9Z,12Z,15Z-octadecatrienoyl)-2-(3E-hexadecenoyl)-sn-glycero-3-phospho-(1'-sn-glycerol) + 2 Oxidized-ferredoxins
19. rxn41575 | unnamed reaction | O2 + 2 H+ + 1,2-(9Z-octadecenoyl)-sn-glycero-3-phosphocholine + 2 FERROCYTOCHROME-B5 <=> 2 H2O + 1-18:2-2-18:1-phosphatidylcholine + 2 FERRICYTOCHROME-B5 | EC 1.14.19.22
20. rxn22852 | RXN-8321.c | 1-18:2-2-18:1-phosphatidylcholine <=> 2 H+ + 1-18:3-2-18:1-phosphatidylcholine | EC 1.14.99.-; dG'0 2.0 +/- 0.5 kcal/mol (eQuilibrator)
21. rxn22853 | RXN-8330.c | 1-18:3-2-18:1-phosphatidylcholine <=> 2 H+ + 1-18:3-2-18:2-phosphatidylcholine | EC 1.14.99.-; dG'0 2.0 +/- 0.5 kcal/mol (eQuilibrator)
22. rxn47818 | unnamed reaction | O2 + 2 H+ + 1-18:3-2-18:2-phosphatidylcholine + 2 FERROCYTOCHROME-B5 <=> 2 H2O + 1,2-(9Z,12Z,15Z-octadecatrienoyl)-sn-glycero-3-phosphocholine + 2 FERRICYTOCHROME-B5
23. rxn42464 | unnamed reaction | O2 + 2 H+ + 1-18:1-2-16:0-phosphatidylglycerol + 2 Reduced-ferredoxins <=> 2 H2O + 1-(9Z-octadecenoyl)-2-(3E-hexadecenoyl)-sn-glycero-3-phospho-(1'-sn-glycerol) + 2 Oxidized-ferredoxins | EC 1.14.19.43
24. rxn44219 | unnamed reaction | O2 + 2 H+ + 1-(9Z-octadecenoyl)-2-(3E-hexadecenoyl)-sn-glycero-3-phospho-(1'-sn-glycerol) + 2 Reduced-ferredoxins <=> 2 H2O + 1-(9Z,12Z-octadecadienoyl)-2-(3E-hexadecenoyl)-sn-glycero-3-phospho-(1'-sn-glycerol) + 2 Oxidized-ferredoxins
25. rxn47797 | unnamed reaction | O2 + 2 H+ + 1-(9Z,12Z-octadecadienoyl)-2-(3E-hexadecenoyl)-sn-glycero-3-phospho-(1'-sn-glycerol) + 2 Reduced-ferredoxins <=> 2 H2O + 1-(9Z,12Z,15Z-octadecatrienoyl)-2-(3E-hexadecenoyl)-sn-glycero-3-phospho-(1'-sn-glycerol) + 2 Oxidized-ferredoxins
26. rxn44865 | unnamed reaction | O2 + 2 H+ + 1-18:1-2-16:0-phosphatidylglycerol + 2 Reduced-ferredoxins <=> 2 H2O + 1-(9Z,12Z-octadecadienoyl)-2-hexadecanoyl-sn-glycero-3-phospho-(1'-sn-glycerol) + 2 Oxidized-ferredoxins
27. rxn24805 | RXN-8318.c | 1-(9Z,12Z-octadecadienoyl)-2-hexadecanoyl-sn-glycero-3-phospho-(1'-sn-glycerol) <=> 2 H+ + 1-(9Z,12Z-octadecadienoyl)-2-(3E-hexadecenoyl)-sn-glycero-3-phospho-(1'-sn-glycerol) | EC 1.14.99.-; dG'0 2.0 +/- 0.5 kcal/mol (eQuilibrator)
28. rxn45979 | unnamed reaction | O2 + 2 H+ + 1-Hexadecanoyl-2-(9Z-octadecenoyl)-sn-glycero-3-phosphocholine + 2 FERROCYTOCHROME-B5 <=> 2 H2O + 1-16:0-2-18:2-phosphatidylcholine + 2 FERRICYTOCHROME-B5
29. rxn47168 | unnamed reaction | O2 + 2 H+ + 1-16:0-2-18:2-phosphatidylcholine + 2 FERROCYTOCHROME-B5 <=> 2 H2O + 1-16:0-2-18:3-phosphatidylcholine + 2 FERRICYTOCHROME-B5
30. rxn46310 | unnamed reaction | O2 + 2 H+ + 1,2-(9Z-octadecenoyl)-sn-glycero-3-phosphocholine + 2 FERROCYTOCHROME-B5 <=> 2 H2O + 1-(9Z-octadecenoyl)-2-(9Z,12Z-octadecadienoyl)-sn-glycero-3-phosphocholine + 2 FERRICYTOCHROME-B5
31. rxn22854 | RXN-8326.c | 1-(9Z-octadecenoyl)-2-(9Z,12Z-octadecadienoyl)-sn-glycero-3-phosphocholine <=> 2 H+ + 1-(9Z-octadecenoyl)-2-(9Z,12Z,15Z-octadecatrienoyl)-sn-glycero-3-phosphocholine | EC 1.14.99.-; dG'0 2.0 +/- 0.5 kcal/mol (eQuilibrator)
32. rxn22855 | RXN-8324.c | 1-(9Z-octadecenoyl)-2-(9Z,12Z,15Z-octadecatrienoyl)-sn-glycero-3-phosphocholine <=> 2 H+ + 1-(9Z,12Z-octadecadienoyl)-2-(9Z,12Z,15Z-octadecatrienoyl)-sn-glycero-3-phosphocholine | EC 1.14.99.-; dG'0 2.0 +/- 0.5 kcal/mol (eQuilibrator)
33. rxn40623 | unnamed reaction | O2 + 2 H+ + 1-18:2-2-18:1-phosphatidylcholine + 2 FERROCYTOCHROME-B5 <=> 2 H2O + 1-18:3-2-18:1-phosphatidylcholine + 2 FERRICYTOCHROME-B5 | EC 1.14.19.25
34. rxn43147 | unnamed reaction | O2 + 2 H+ + 1-18:3-2-18:1-phosphatidylcholine + 2 FERROCYTOCHROME-B5 <=> 2 H2O + 1-18:3-2-18:2-phosphatidylcholine + 2 FERRICYTOCHROME-B5
35. rxn41517 | unnamed reaction | O2 + 2 H+ + 1,2-(9Z,12Z-octadecadienoyl)-sn-glycero-3-phosphocholine + 2 FERROCYTOCHROME-B5 <=> 2 H2O + 1-(9Z,12Z-octadecadienoyl)-2-(9Z,12Z,15Z-octadecatrienoyl)-sn-glycero-3-phosphocholine + 2 FERRICYTOCHROME-B5
36. rxn42477 | unnamed reaction | O2 + 2 H+ + 1-(9Z,12Z-octadecadienoyl)-2-hexadecanoyl-sn-glycero-3-phospho-(1'-sn-glycerol) + 2 Reduced-ferredoxins <=> 2 H2O + 1-(9Z,12Z-octadecadienoyl)-2-(3E-hexadecenoyl)-sn-glycero-3-phospho-(1'-sn-glycerol) + 2 Oxidized-ferredoxins
37. rxn43005 | unnamed reaction | O2 + 2 H+ + 1-(9Z-octadecenoyl)-2-(9Z,12Z-octadecadienoyl)-sn-glycero-3-phosphocholine + 2 FERROCYTOCHROME-B5 <=> 2 H2O + 1,2-(9Z,12Z-octadecadienoyl)-sn-glycero-3-phosphocholine + 2 FERRICYTOCHROME-B5
38. rxn45400 | unnamed reaction | O2 + 2 H+ + 1,2-(9Z,12Z-octadecadienoyl)-sn-glycero-3-phosphocholine + 2 FERROCYTOCHROME-B5 <=> 2 H2O + 1-18:3-2-18:2-phosphatidylcholine + 2 FERRICYTOCHROME-B5
39. rxn43816 | unnamed reaction | O2 + 2 H+ + 1-(9Z-octadecenoyl)-2-(9Z,12Z-octadecadienoyl)-sn-glycero-3-phosphocholine + 2 FERROCYTOCHROME-B5 <=> 2 H2O + 1-(9Z-octadecenoyl)-2-(9Z,12Z,15Z-octadecatrienoyl)-sn-glycero-3-phosphocholine + 2 FERRICYTOCHROME-B5
40. rxn47544 | unnamed reaction | O2 + 2 H+ + 1-(9Z-octadecenoyl)-2-(9Z,12Z,15Z-octadecatrienoyl)-sn-glycero-3-phosphocholine + 2 FERROCYTOCHROME-B5 <=> 2 H2O + 1-(9Z,12Z-octadecadienoyl)-2-(9Z,12Z,15Z-octadecatrienoyl)-sn-glycero-3-phosphocholine + 2 FERRICYTOCHROME-B5
41. rxn46743 | unnamed reaction | O2 + 2 H+ + 1-(9Z,12Z-octadecadienoyl)-2-hexadecanoyl-sn-glycero-3-phospho-(1'-sn-glycerol) + 2 Reduced-ferredoxins <=> 2 H2O + 1-(9Z,12Z,15Z-octadecatrienoyl)-2-hexadecanoyl-sn-glycero-3-phospho-(1'-sn-glycerol) + 2 Oxidized-ferredoxins
42. rxn48402 | unnamed reaction | O2 + 2 H+ + 1-18:2-2-18:1-phosphatidylcholine + 2 FERROCYTOCHROME-B5 <=> 2 H2O + 1,2-(9Z,12Z-octadecadienoyl)-sn-glycero-3-phosphocholine + 2 FERRICYTOCHROME-B5

The MetaCyc pathway above is phospholipid desaturation.
Classes: Phospholipid Biosynthesis; Fatty Acid and Lipid Biosynthesis